Curated chemical-gene interactions, Comparative Toxicogenomics Database
Organism: organism not stated

Effects on cell and tissue processes:
- the compound results in increased apoptotic process (PMID 21332213)

Compound: bromopyruvate (MeSH C017092)
